Category: cavin caveolae
Organism: Homo sapiens
Source: HGNC, functional category of intercellular communication
Parent category: intracellular intercellular related

Members (4):
CAVIN1, CAVIN2, CAVIN3, CAVIN4